Organism: Homo sapiens
Modification: phosphorylation

Substrates and sites (the sources may list a subunit or partner of the modifying enzyme):
ADRB2: Ser165 [KEA; PMID 8947046]
ENG: Ser634 [PhosphoSite]; Ser635 [PhosphoSite, RLIMS-P; PMID 16785228]
PARD6A: Ser345 [REACH, SIGNOR, Sparser; PMID 15761148, 19114990, 23249950, 24231509, 25756394]
TGFBR1: Ser172 [HPRD, KEA, PhosphoSite, SIGNOR; PMID 8576253]; Thr176 [HPRD, KEA, PhosphoSite, SIGNOR; PMID 8576253]; Thr185 [PhosphoSite, dbPTM; PMID 7774578]; Thr186 [PhosphoSite, dbPTM; PMID 7774578]; Ser187 [PhosphoSite, dbPTM; PMID 7774578]; Ser189 [PhosphoSite, dbPTM; PMID 7774578]; Ser191 [PhosphoSite, dbPTM; PMID 7774578]; Thr200 [PhosphoSite, SIGNOR; PMID 7774578, 8576253]; Thr204 [SIGNOR; PMID 7774578]
[this protein]: Ser213 [HPRD, KEA, PhosphoSite, SIGNOR, phosphoELM; PMID 9155023]; Ser238 [HPRD, KEA, PhosphoSite, phosphoELM; PMID 9155023]; Tyr259 [KEA, PhosphoSite, SIGNOR, phosphoELM; PMID 9169454]; Tyr284 [HPRD, KEA, PhosphoSite, phosphoELM; PMID 9169454]; Tyr336 [KEA, PhosphoSite, SIGNOR, phosphoELM; PMID 9169454]; Tyr361 [HPRD, KEA, PhosphoSite, phosphoELM; PMID 9169454]; Ser409 [HPRD, KEA, PhosphoSite, SIGNOR, phosphoELM; PMID 9155023]; Ser416 [HPRD, KEA, PhosphoSite, SIGNOR, phosphoELM; PMID 9155023, 9169454]; Tyr424 [KEA, PhosphoSite, SIGNOR, phosphoELM; PMID 9169454]; Ser434 [HPRD, KEA, PhosphoSite, phosphoELM; PMID 9155023]; Ser441 [HPRD, KEA, PhosphoSite, phosphoELM; PMID 9155023, 9169454]; Tyr449 [HPRD, KEA, PhosphoSite, phosphoELM; PMID 9169454]
USP2: Ser207 [PhosphoSite, SIGNOR; PMID 29490279]; Ser225 [PhosphoSite, SIGNOR; PMID 29490279]

Enzyme: TGFBR2
Protein name: TGF-beta receptor type-2